Ugt2a1 (MGI:MGI:2149905)
GO-CAM causal activity model. Organism: Mus musculus.

Annotated activities:
- Ugt2a1 has glucuronosyltransferase activity [sequence alignment: PMID 11376859]